Reaction: mithramycin SDK [side 1] + H(+) [side 2] + ADP [side 2] + phosphate [side 2] = mithramycin SDK [side 2] + ATP [side 2] + H2O [side 2]
Mass and charge balanced. Transport between compartments.
Compounds:
- mithramycin SDK (MNXM106723; chebi:234131), C51H72O23, charge 0, SMILES CO[C@H](C(=O)C(C)=O)[C@@H]1CC2=CC3=CC(O[C@H]4C[C@@H](O[C@H]5C[C@@H](O)[C@H](O)[C@@H](C)O5)[C@H](O)[C@@H](C)O4)=C(C)C(O)=C3C(O)=C2C(=O)[C@H]1O[C@H]1C[C@@H](O[C@H]2C[C@@H](O[C@H]3C[C@](C)(O)[C@H](O)[C@@H](C)O3)[C@@H](O)[C@@H](C)O2)[C@H](O)[C@@H](C)O1
- H(+) (MNXM1; mnx:PROTON), H, charge 1, SMILES [H+]
- ADP (MNXM40333; chebi:456216), C10H12N5O10P2, charge -3, SMILES NC1=NC=NC2=C1N=CN2[C@@H]1O[C@H](COP(=O)([O-])OP(=O)([O-])[O-])[C@@H](O)[C@H]1O
- phosphate (MNXM9; chebi:43474), HO4P, charge -2, SMILES [H]OP(=O)([O-])[O-]
- ATP (MNXM3; chebi:30616), C10H12N5O13P3, charge -4, SMILES NC1=NC=NC2=C1N=CN2[C@@H]1O[C@H](COP(=O)([O-])OP(=O)([O-])OP(=O)([O-])[O-])[C@@H](O)[C@H]1O
- H2O (WATER; mnx:WATER), H2O, charge 0, SMILES [H]O[H]

The same reaction in each source database:
- ModelSEED: H2O [inside] + ATP [inside] + mithramycin SDK [inside] = ADP [inside] + Phosphate [inside] + H+ [inside] + mithramycin SDK [outside]

Names: xenobiotic-transporting ATPase; 3.6.3.44-RXN.ce.metaexp.CPD-14371_CPD-14371; ATP phosphohydrolase (steroid-exporting); ATP phosphohydrolase (xenobiotic-exporting); MDR protein; P-glycoprotein; PDR protein; multidrug-resistance protein; pleiotropic-drug-resistance protein; steroid-transporting ATPase
EC numbers: 3.6.3.44 (Transferred entry: 7.6.2.2)
Source identifiers: ModelSEED rxn18849
MetaNetX MNXR175151
